Receptor: CDH19
Organism: Homo sapiens
Protein name: Cadherin-19

Ligands in cell-cell communication lists:
MIA (Melanoma-derived growth regulatory protein): listed by LRdb, OmniPath ligrecextra, Ramilowski 2015, iTALK; putative
CDH6 (Cadherin-6): listed by NicheNet v1; predicted